Muscle stem cell maintenance enabled by nampt1 and ccr2 Drer
Organism: Danio rerio
Type: Gene Ontology causal activity model

Activities:
1. activity of ccr2 [mutant phenotype: PMID 33568815]
   is causally upstream of or within stem cell population maintenance [mutant phenotype: PMID 33568815]

2. activity of nampt1 [mutant phenotype: PMID 33568815]
   is causally upstream of or within stem cell population maintenance [mutant phenotype: PMID 33568815]

Gene products: ccr2, nampt1